RHEA:25237: nucleoside-diphosphate kinase

Enzyme classification: EC 2.7.4.6, nucleoside-diphosphate kinase
Equation: CDP + ATP = CTP + ADP
Left side:
- CDP [CDP(3−)]: CHEBI:58069; formula C9H12N3O11P2, charge -3; SMILES Nc1ccn([C@@H]2O[C@H](COP(=O)([O-])OP(=O)([O-])[O-])[C@@H](O)[C@H]2O)c(=O)n1
- ATP [ATP(4−)]: CHEBI:30616; formula C10H12N5O13P3, charge -4; SMILES Nc1ncnc2c1ncn2[C@@H]1O[C@H](COP(=O)([O-])OP(=O)([O-])OP(=O)([O-])[O-])[C@@H](O)[C@H]1O
Right side:
- CTP [CTP(4−)]: CHEBI:37563; formula C9H12N3O14P3, charge -4; SMILES Nc1ccn([C@@H]2O[C@H](COP(=O)([O-])OP(=O)([O-])OP(=O)([O-])[O-])[C@@H](O)[C@H]2O)c(=O)n1
- ADP [ADP(3−)]: CHEBI:456216; formula C10H12N5O10P2, charge -3; SMILES Nc1ncnc2c1ncn2[C@@H]1O[C@H](COP(=O)([O-])OP(=O)([O-])[O-])[C@@H](O)[C@H]1O
Reaction SMILES (left to right): NC1=NC(=O)N([C@@H]2O[C@H](COP(=O)([O-])OP(=O)([O-])[O-])[C@@H](O)[C@H]2O)C=C1.NC1=NC=NC2=C1N=CN2[C@@H]1O[C@H](COP(=O)([O-])OP(=O)([O-])OP(=O)([O-])[O-])[C@@H](O)[C@H]1O>>NC1=NC(=O)N([C@@H]2O[C@H](COP(=O)([O-])OP(=O)([O-])OP(=O)([O-])[O-])[C@@H](O)[C@H]2O)C=C1.NC1=NC=NC2=C1N=CN2[C@@H]1O[C@H](COP(=O)([O-])OP(=O)([O-])[O-])[C@@H](O)[C@H]1O
Status: approved, chemically balanced.
Cross-references: EcoCyc CDPKIN-RXN; MetaCyc CDPKIN-RXN; KEGG R00570
Specific form of: a ribonucleoside 5'-diphosphate + ATP = a ribonucleoside 5'-triphosphate + ADP (RHEA:18113)

Enzymes curated in Swiss-Prot (41 proteins, 23 organisms):
- Bos taurus (Bovine): NME1, Nucleoside diphosphate kinase A (P52175; physiological direction left-to-right; experimental; PMID:9760230); AK4, Adenylate kinase 4, mitochondrial (Q0VCP1; by similarity); NME2, Nucleoside diphosphate kinase B (Q3T0Q4; physiological direction left-to-right; by similarity)
- Columba livia (Rock dove): NME4, Nucleoside diphosphate kinase D, mitochondrial (P87355; physiological direction left-to-right; experimental; PMID:9305928)
- Homo sapiens (Human): NME4, Nucleoside diphosphate kinase D, mitochondrial (O00746; physiological direction left-to-right; by similarity); NME6, Nucleoside diphosphate kinase 6, mitochondrial (O75414; physiological direction left-to-right; experimental; PMID:10618642, PMID:37770567); NME1, Nucleoside diphosphate kinase A (P15531; physiological direction left-to-right; by similarity); NME2, Nucleoside diphosphate kinase B (P22392; physiological direction left-to-right; by similarity); AK4, Adenylate kinase 4, mitochondrial (P27144; experimental; PMID:23416111); AK9, Adenylate kinase 9 (Q5TCS8; experimental; PMID:23416111)
- Rattus norvegicus (Rat): Nme6, Nucleoside diphosphate kinase 6, mitochondrial (O88426; physiological direction left-to-right; by similarity); Nme2, Nucleoside diphosphate kinase B (P19804; physiological direction left-to-right; experimental; PMID:2832402); Nme1, Nucleoside diphosphate kinase A (Q05982; physiological direction left-to-right; by similarity); Ak4, Adenylate kinase 4, mitochondrial (Q9WUS0; by similarity)
- Canis lupus familiaris (Dog) (Canis familiaris): NME2, Nucleoside diphosphate kinase B (Q50KA8; physiological direction left-to-right; by similarity); NME1, Nucleoside diphosphate kinase A (Q50KA9; physiological direction left-to-right; by similarity)
- Danio rerio (Zebrafish) (Brachydanio rerio): nme6, Nucleoside diphosphate kinase 6, mitochondrial (Q6DI51; physiological direction left-to-right; by similarity)
- Macruronus magellanicus (Patagonian grenadier) (Macruronus novaezelandiae magellanicus): nme2, Nucleoside diphosphate kinase B (P85292; physiological direction left-to-right; by similarity)
- Macruronus novaezelandiae (Blue grenadier) (Macruronus novaezelandiae novaezelandiae): nme2, Nucleoside diphosphate kinase B (P85291; physiological direction left-to-right; by similarity)
- Merluccius australis australis (Austral hake): nme2, Nucleoside diphosphate kinase B (P85288; physiological direction left-to-right; by similarity)
- Merluccius bilinearis (Silver hake): nme2, Nucleoside diphosphate kinase B (P85290; physiological direction left-to-right; by similarity)
- Merluccius capensis (Shallow-water Cape hake) (Gadus merluccius): nme2, Nucleoside diphosphate kinase B (P85281; physiological direction left-to-right; by similarity)
- Merluccius gayi (South Pacific hake) (Merluccius gayi peruanus): nme2, Nucleoside diphosphate kinase B (P85286; physiological direction left-to-right; by similarity)
- Merluccius hubbsi (Argentine hake) (Merluccius gayi hubbsi): nme2, Nucleoside diphosphate kinase B (P85285; physiological direction left-to-right; by similarity)
- Merluccius merluccius (European hake): nme2, Nucleoside diphosphate kinase B (P85280; physiological direction left-to-right; by similarity)
- Merluccius paradoxus (Deep-water Cape hake) (Merluccius capensis paradoxus): nme2, Nucleoside diphosphate kinase B (P85284; physiological direction left-to-right; by similarity)
- Merluccius polli (Benguela hake) (Merluccius cadenati): nme2, Nucleoside diphosphate kinase B (P85283; physiological direction left-to-right; by similarity)
- Merluccius polylepis (Southern hake) (Merluccius australis polylepis): nme2, Nucleoside diphosphate kinase B (P85287; physiological direction left-to-right; by similarity)
- Merluccius productus (North Pacific hake) (Merlangus productus): nme2, Nucleoside diphosphate kinase B (P85289; physiological direction left-to-right; by similarity)
- Merluccius senegalensis (Senegalese hake) (Merluccius merluccius senegalensis): nme2, Nucleoside diphosphate kinase B (P85282; physiological direction left-to-right; by similarity)
- Mus musculus (Mouse): Ak9, Adenylate kinase 9 (G3UYQ4; by similarity); Nme6, Nucleoside diphosphate kinase 6, mitochondrial (O88425; physiological direction left-to-right; by similarity); Nme1, Nucleoside diphosphate kinase A (P15532; physiological direction left-to-right; by similarity); Nme2, Nucleoside diphosphate kinase B (Q01768; physiological direction left-to-right; by similarity); Ak4, Adenylate kinase 4, mitochondrial (Q9WUR9; by similarity); Nme4, Nucleoside diphosphate kinase D, mitochondrial (Q9WV84; physiological direction left-to-right; by similarity)
- Pongo abelii (Sumatran orangutan) (Pongo pygmaeus abelii): AK4, Adenylate kinase 4, mitochondrial (Q5R421; by similarity); NME1, Nucleoside diphosphate kinase A (Q5RC56; physiological direction left-to-right; by similarity); NME2, Nucleoside diphosphate kinase B (Q5RFH3; physiological direction left-to-right; by similarity)
- Sus scrofa (Pig): NME2, Nucleoside diphosphate kinase B (Q2EN76; physiological direction left-to-right; by similarity)
- Xenopus tropicalis (Western clawed frog) (Silurana tropicalis): nme6, Nucleoside diphosphate kinase 6, mitochondrial (B3DL53; physiological direction left-to-right; by similarity)

Literature: PMID:33089641, PMID:1659321, PMID:23416111
